MNXR191323: (+)-epi-isozizaene,reduced-ferredoxin:oxygen oxidoreductase (5S-hydroxylating)

Reaction: 2 Reduced [2Fe-2S] ferredoxin (MNXM1096341) + (+)-epi-isozizaene (MNXM727899) + O2 (MNXM735438) = 2 Oxidized [2Fe-2S] ferredoxin (MNXM1096342) + (5S)-albaflavenol (MNXM733102) + H2O (WATER)
Not balanced or not checked.
Compounds:
- Reduced [2Fe-2S] ferredoxin (MNXM1096341; keggC:C22150)
- (+)-epi-isozizaene (MNXM727899; chebi:51458), C15H24, charge 0, SMILES CC1=C2CC[C@H](C)[C@]23CC[C@@H](C3)C1(C)C
- O2 (MNXM735438; chebi:15379), O2, charge 0, SMILES O=O
- Oxidized [2Fe-2S] ferredoxin (MNXM1096342; keggC:C22151)
- (5S)-albaflavenol (MNXM733102; chebi:51480), C15H24O, charge 0, SMILES CC1=C2[C@@H](O)C[C@H](C)[C@]23CC[C@@H](C3)C1(C)C
- H2O (WATER; mnx:WATER), H2O, charge 0, SMILES [H]O[H]
EC numbers: 1.14.15.39 (epi-isozizaene 5-monooxygenase)

The same reaction in each source database:
- KEGG R08851 ((+)-epi-isozizaene,reduced-ferredoxin:oxygen oxidoreductase (5S-hydroxylating)): (+)-epi-Isozizaene + 2 Reduced [2Fe-2S] ferredoxin + 2 H+ + Oxygen <=> (5S)-Albaflavenol + 2 Oxidized [2Fe-2S] ferredoxin + H2O
